# MGP
Organism: Homo sapiens
Identifier: P08493
Protein name: Matrix Gla protein

Regulation collected from pathway and interaction resources:
- BMP2 (Bone morphogenetic protein 2) activates MGP [HPRD, Wang; PMID 11741887]
- Signalling regulators without a cited paper, each activates MGP: ACVRL1, JUN, JUNB, PTH [Wang]
- Signalling regulators without a cited paper, each inhibits MGP: FOSL1, TXLNG [Wang]
- RUNX2 (Runt-related transcription factor 2) represses transcription of MGP [ExTRI, GEREDB, NTNU.Curated; PMID 19306294, 19896523]
- ESR1 (Estrogen receptor) induces transcription of MGP [ExTRI, NTNU.Curated; PMID 8319825]
- FOSL1 (Fos-related antigen 1) induces transcription of MGP [ExTRI, NTNU.Curated; PMID 19419315]
- JUN (Transcription factor Jun) induces transcription of MGP [RegNetwork, TRED, TRRUST, DoRothEA confidence A; PMID 11425864]

Intercellular roles and location: ecm, extracellular, secreted